DPH6 (SGD:S000004133)
Organism: Saccharomyces cerevisiae S288C
Type: Gene Ontology causal activity model

Annotated activities:
- DPH6 has diphthine-ammonia ligase activity [mutant phenotype: PMID 23169644]
- DPH6 acts in protein histidyl modification to diphthamide [mutant phenotype: PMID 23169644]
Other statements:
- DPH6 (located in cytoplasm) [high throughput direct assay: PMID 14562095]